Oncogenic function of Orai1 and STIM1
Open Sesame: treasure in store-operated calcium entry pathway for cancer therapy. PAN Zui, et al. Sci China Life Sci. 2015 Jan;58(1):48-53. PMC4765918, F1

Oncogenic function of Orai1 and STIM1. Intracellular Ca2+ signals are in the forms of spike, wave or oscillation, which require G-protein coupled receptor-PLC-IP3R pathway and Orai1/STIM1-mediated SOCE. Orai complex is composed of six subunits, coupling with STIM1 with 2:1 ratio for optimal channel regulation and activation. In cancer cells, elevated expression of Orai1 (Orai3) is not always accompanied by upregulation of STIM1, which raises the question whether Orai1 (Orai3) channel is activated without coupling with STIM1. Nevertheless, the overall increased SOCE result in hyperactivity of intracellular Ca2+ signals, which in turn stimulate cell proliferation, migration/invasion and develop apoptotic resistance in cancer cells.
